MNXR178780: TRANS-RXNAVI-26433.ce.brachyexp.CPD0-1048_CPD0-1048

Reaction: octyl alpha-D-glucose (MNXM20057) [side 1] = octyl alpha-D-glucose (MNXM20057) [side 2]
Mass and charge balanced. Transport between compartments.

The same reaction in each source database:
- ModelSEED rxn29448 (TRANS-RXNAVI-26433.ce.brachyexp.CPD0-1048_CPD0-1048): Glcp-alpha-octyl [outside] = Glcp-alpha-octyl [inside]
